MNXR184856: syn-stemod-13(17)-en-19-al monooxygenase

Reaction: 9beta-stemod-13(17)-en-19-al (MNXM147891) + Reduced flavin (MNXM728242) + O2 (MNXM735438) = syn-Stemoden-19-oate (MNXM21947) + Flavin (MNXM729101) + H2O (WATER)
Not balanced or not checked.
Compounds:
- 9beta-stemod-13(17)-en-19-al (MNXM147891; metacycM:CPD-16680), C20H30O, charge 0, SMILES C=C1CC[C@@]23C[C@@H]1C[C@@H]2CC[C@H]1[C@@](C)(C=O)CCC[C@@]13C
- Reduced flavin (MNXM728242; seedM:cpd21035), C12H11N4O2*, charge 0, SMILES [*]N1C2=CC(C)=C(C)C=C2NC2C(=O)NC(=O)N=C21
- O2 (MNXM735438; chebi:15379), O2, charge 0, SMILES O=O
- syn-Stemoden-19-oate (MNXM21947; keggC:C20208), C20H30O2, charge 0, SMILES C=C1CC[C@@]23C[C@@H]1C[C@@H]2CC[C@@H]1[C@]3(C)CCC[C@]1(C)C(=O)O
- Flavin (MNXM729101; seedM:cpd11630), C12H9N4O2*, charge 0, SMILES [*]N1C2=CC(C)=C(C)C=C2N=C2C(=O)NC(=O)N=C21
- H2O (WATER; mnx:WATER), H2O, charge 0, SMILES [H]O[H]

The same reaction in each source database:
- ModelSEED rxn42908 (syn-stemod-13(17)-en-19-al monooxygenase): O2 + Reduced flavin + 9beta-stemod-13(17)-en-19-al = H2O + 2 H+ + Flavin + syn-Stemoden-19-oate
